probable ATPase (PA0657)

Organism: Pseudomonas aeruginosa PAO1
Location: Cytoplasmic Membrane
Specific function: ATP binding

Gene Ontology:
Function: ATP binding